beta-lactamase class A VEB
KEGG ortholog K19097
Symbol: blaVEB
EC: 3.5.2.6

Pathways:
- beta-Lactam resistance (map01501)

Functional classification:
- KEGG Orthology (KO) > Brite Hierarchies > Protein families: signaling and cellular processes > Antimicrobial resistance genes
- Enzymes > 3. Hydrolases > 3.5  Acting on carbon-nitrogen bonds, other than peptide bonds > 3.5.2  In cyclic amides > 3.5.2.6  beta-lactamase
- Antimicrobial resistance genes > Gene variants > beta-Lactamase genes > Class A [MT]
- Antimicrobial resistance: KEGG signatures [br01600.html] > Signature KOs for antimicrobial resistance

Cross-references:
- COG: COG2367
- GO: 0008800

References:
- Poirel L et al. Molecular and biochemical characterization of VEB-1, a novel class A extended-spectrum beta-lactamase encoded by an Escherichia coli integron gene. Antimicrob Agents Chemother 43:573-81 (1999) doi:10.1128/AAC.43.3.573
